MNXR188673: phosphatidylinositol N-acetylglucosaminyltransferase

Reaction: UDP (MNXM1102128) + CPD-452 (MNXM1104778) + H(+) (MNXM1) = UDP-N-acetyl-alpha-D-glucosamine (MNXM1104529) + L-1-phosphatidyl-inositols (MNXM1105988)
Mass and charge balanced.
Compounds:
- UDP (MNXM1102128; chebi:58223), C9H11N2O12P2, charge -3, SMILES O=C1C=CN([C@@H]2O[C@H](COP(=O)([O-])OP(=O)([O-])[O-])[C@@H](O)[C@H]2O)C(=O)N1
- CPD-452 (MNXM1104778; seedM:cpd24489), C19H29NO18P*2, charge -1, SMILES [*]C(=O)OC[C@H](COP(=O)([O-])O[C@@H]1[C@H](O)[C@H](O)[C@@H](O)[C@H](O)[C@H]1O[C@H]1O[C@H](CO)[C@@H](O)[C@H](O)[C@H]1NC(C)=O)OC([*])=O
- H(+) (MNXM1; mnx:PROTON), H, charge 1, SMILES [H+]
- UDP-N-acetyl-alpha-D-glucosamine (MNXM1104529; chebi:57705), C17H25N3O17P2, charge -2, SMILES CC(=O)N[C@H]1[C@@H](OP(=O)([O-])OP(=O)([O-])OC[C@H]2O[C@@H](N3C=CC(=O)NC3=O)[C@H](O)[C@@H]2O)O[C@H](CO)[C@@H](O)[C@@H]1O
- L-1-phosphatidyl-inositols (MNXM1105988; seedM:cpd27343), C11H16O13P*2, charge -1, SMILES [*]C(=O)OC[C@H](COP(=O)([O-])O[C@@H]1[C@H](O)[C@H](O)[C@@H](O)[C@H](O)[C@H]1O)OC([*])=O
EC numbers: 2.4.1.198 (phosphatidylinositol N-acetylglucosaminyltransferase)

The same reaction in each source database:
- ModelSEED rxn17556 (phosphatidylinositol N-acetylglucosaminyltransferase; 2.4.1.198-RXN.c; UDP-N-acetyl-D-glucosamine:1-phosphatidyl-1D-myo-inositol 6-(N-acetyl-alpha-D-glucosaminyl)transferase; UDP-N-acetyl-D-glucosamine:phosphatidylinositol N-acetyl-D-glucosaminyltransferase; uridine diphosphoacetylglucosamine alpha1,6-acetyl-D-glucosaminyltransferase): UDP-N-acetylglucosamine + L-1-phosphatidyl-inositols = UDP + CPD-452
- ModelSEED rxn37927 (2.4.1.198-RXN.e; UDP-N-acetyl-D-glucosamine:1-phosphatidyl-1D-myo-inositol 6-(N-acetyl-alpha-D-glucosaminyl)transferase; UDP-N-acetyl-D-glucosamine:phosphatidylinositol N-acetyl-D-glucosaminyltransferase; phosphatidylinositol N-acetylglucosaminyltransferase; uridine diphosphoacetylglucosamine alpha1,6-acetyl-D-glucosaminyltransferase): UDP-N-acetylglucosamine + L-1-phosphatidyl-inositols = UDP + CPD-452
